Reaction catalysed:
- 4-amino-5-hydroxymethyl-2-methylpyrimidine + ATP = 4-amino-2-methyl-5-(phosphooxymethyl)pyrimidine + ADP + H(+)
Rhea reactions: 4-amino-5-hydroxymethyl-2-methylpyrimidine + ATP = 4-amino-2-methyl-5-(phosphooxymethyl)pyrimidine + ADP + H(+) (RHEA:23096)
Cofactors recorded on its proteins: Mg(2+) (6)
Pathways recorded on its proteins:
- Cofactor biosynthesis; thiamine diphosphate biosynthesis; 4-amino-2-methyl-5-diphosphomethylpyrimidine from 5-amino-1-(5-phospho-D-ribosyl)imidazole (56)
- Cofactor biosynthesis; thiamine diphosphate biosynthesis; thiamine phosphate from 4-amino-2-methyl-5-diphosphomethylpyrimidine and 4-methyl-5-(2-phosphoethyl)-thiazole (8)
- Cofactor biosynthesis; thiamine diphosphate biosynthesis (1)

Swiss-Prot proteins (33 in 30 organisms):
- Acinetobacter baumannii (strain IS-123): ACINIS123_0279 (A0A0J9X285)
- Aquifex aeolicus (strain VF5): thiD (O67772)
- Arabidopsis thaliana (Mouse-ear cress): TH1 (Q5M731)
- Bacillus subtilis (strain 168): thiD (O31620)
- Brassica napus (Rape): BTH1 (O48881)
- Corynebacterium efficiens (strain DSM 44549 / YS-314 / AJ 12310 / JCM 11189 / NBRC 100395): thiED (Q8FTH8)
- Corynebacterium glutamicum (strain ATCC 13032 / DSM 20300 / JCM 1318 / BCRC 11384 / CCUG 27702 / LMG 3730 / NBRC 12168 / NCIMB 10025 / NRRL B-2784 / 534): theD (Q8NQH1)
- Escherichia coli (strain K12): thiD (P76422)
- Geobacter sulfurreducens (strain ATCC 51573 / DSM 12127 / PCA): thiDE (P61422)
- Haemophilus influenzae (strain ATCC 51907 / DSM 11121 / KW20 / Rd): thiD (P44697)
- Helicobacter pylori (strain ATCC 700392 / 26695) (Campylobacter pylori): thiD (O25515)
- Helicobacter pylori (strain J99 / ATCC 700824) (Campylobacter pylori J99): thiD (Q9ZL00)
- Methanocaldococcus jannaschii (strain ATCC 43067 / DSM 2661 / JAL-1 / JCM 10045 / NBRC 100440) (Methanococcus jannaschii): thiDN (Q57688)
- Mycobacterium bovis (strain ATCC BAA-935 / AF2122/97): thiD (P66914)
- Mycobacterium leprae (strain TN): thiD (Q9ZBL1)
- Mycobacterium tuberculosis (strain ATCC 25618 / H37Rv): thiD (P9WG77)
- Mycobacterium tuberculosis (strain CDC 1551 / Oshkosh): thiD (P9WG76)
- Oryza sativa subsp. japonica (Rice): Os12g0192500 (Q2QWK9)
- Rhizobium meliloti (strain 1021) (Ensifer meliloti) (Sinorhizobium meliloti): thiD (P56904)
- Saccharomyces cerevisiae (strain ATCC 204508 / S288c) (Baker's yeast): THI20 (Q08224), THI21 (Q08975)
- Salmonella typhimurium (strain LT2 / SGSC1412 / ATCC 700720): thiD (P55882)
- Schizosaccharomyces pombe (strain 972 / ATCC 24843) (Fission yeast): SPBP8B7.17c (O94265), SPBP8B7.18c (O94266), SPCC18B5.05c (Q9USL6)
- Staphylococcus aureus (strain MRSA252): thiD (Q6GEY2)
- Staphylococcus aureus (strain MSSA476): thiD (Q6G7L7)
- Staphylococcus aureus (strain MW2): thiD (Q8NVH3)
- Staphylococcus aureus (strain Mu50 / ATCC 700699): thiD (P66915)
- Staphylococcus aureus (strain N315): thiD (P99124)
- Streptomyces coelicolor (strain ATCC BAA-471 / A3(2) / M145): thiD (Q9ZBR6)
- Synechococcus elongatus (strain ATCC 33912 / PCC 7942 / FACHB-805) (Anacystis nidulans R2): thiD (O85786)
- Thermotoga maritima (strain ATCC 43589 / DSM 3109 / JCM 10099 / NBRC 100826 / MSB8): thiDN (Q9WZP7)

This is EC 2.7.1.49, hydroxymethylpyrimidine kinase.
Class: Transferases (EC 2.-.-.-) > Transferring phosphorus-containing groups (EC 2.7.-.-) > Phosphotransferases with an alcohol group as acceptor (EC 2.7.1.-)
Comments:
- CTP, UTP and GTP can act as donors.
